One subsystem of iECs_1301, a genome-scale metabolic model of Escherichia coli O157:H7 str. Sakai: 1 reaction and 1 gene.

- ATP + DAMP ⇌ ADP + DADP in the cytosol. Deoxyadenylate kinase (EC 2.7.4.11, 2.7.4.13, 2.7.4.3), encoded by ECs0527.

Subsystem: purine metabolism